RHEA:50380: phloroglucinol synthase

Enzyme classification: EC 2.3.1.253, phloroglucinol synthase
Equation: 3 malonyl-CoA + 3 H(+) = 1,3,5-trihydroxybenzene + 3 CO2 + 3 CoA
Left side:
- 3 x malonyl-CoA [malonyl-CoA(5−)]: CHEBI:57384; formula C24H33N7O19P3S, charge -5; SMILES CC(C)(COP(=O)([O-])OP(=O)([O-])OC[C@H]1O[C@@H](n2cnc3c(N)ncnc32)[C@H](O)[C@@H]1OP(=O)([O-])[O-])[C@@H](O)C(=O)NCCC(=O)NCCSC(=O)CC(=O)[O-]
- 3 x H(+) [hydron]: CHEBI:15378; formula H, charge 1; SMILES [H+]
Right side:
- 1,3,5-trihydroxybenzene [phloroglucinol]: CHEBI:16204; formula C6H6O3, charge 0; SMILES Oc1cc(O)cc(O)c1
- 3 x CO2 [carbon dioxide]: CHEBI:16526; formula CO2, charge 0; SMILES O=C=O
- 3 x CoA [coenzyme A(4−)]: CHEBI:57287; formula C21H32N7O16P3S, charge -4; SMILES CC(C)(COP(=O)([O-])OP(=O)([O-])OC[C@H]1O[C@@H](n2cnc3c(N)ncnc32)[C@H](O)[C@@H]1OP(=O)([O-])[O-])[C@@H](O)C(=O)NCCC(=O)NCCS
Reaction SMILES (left to right): CC(C)(COP(=O)([O-])OP(=O)([O-])OC[C@H]1O[C@@H](N2C=NC3=C2N=CN=C3N)[C@H](O)[C@@H]1OP(=O)([O-])[O-])[C@@H](O)C(=O)NCCC(=O)NCCSC(=O)CC(=O)[O-].CC(C)(COP(=O)([O-])OP(=O)([O-])OC[C@H]1O[C@@H](N2C=NC3=C2N=CN=C3N)[C@H](O)[C@@H]1OP(=O)([O-])[O-])[C@@H](O)C(=O)NCCC(=O)NCCSC(=O)CC(=O)[O-].CC(C)(COP(=O)([O-])OP(=O)([O-])OC[C@H]1O[C@@H](N2C=NC3=C2N=CN=C3N)[C@H](O)[C@@H]1OP(=O)([O-])[O-])[C@@H](O)C(=O)NCCC(=O)NCCSC(=O)CC(=O)[O-].[H+].[H+].[H+]>>OC1=CC(O)=CC(O)=C1.O=C=O.O=C=O.O=C=O.CC(C)(COP(=O)([O-])OP(=O)([O-])OC[C@H]1O[C@@H](N2C=NC3=C2N=CN=C3N)[C@H](O)[C@@H]1OP(=O)([O-])[O-])[C@@H](O)C(=O)NCCC(=O)NCCS.CC(C)(COP(=O)([O-])OP(=O)([O-])OC[C@H]1O[C@@H](N2C=NC3=C2N=CN=C3N)[C@H](O)[C@@H]1OP(=O)([O-])[O-])[C@@H](O)C(=O)NCCC(=O)NCCS.CC(C)(COP(=O)([O-])OP(=O)([O-])OC[C@H]1O[C@@H](N2C=NC3=C2N=CN=C3N)[C@H](O)[C@@H]1OP(=O)([O-])[O-])[C@@H](O)C(=O)NCCC(=O)NCCS
Status: approved, chemically balanced.
Cross-references: MetaCyc RXN-17845; KEGG R10967

Enzymes curated in Swiss-Prot (2 proteins, 2 organisms):
- Pseudomonas fluorescens (strain ATCC BAA-477 / NRRL B-23932 / Pf-5): phlD, Phloroglucinol synthase (Q4K418; experimental; PMID:15826166, PMID:16931521, PMID:18437267)
- Pseudomonas fluorescens: phlD, Phloroglucinol synthase (Q51725; by similarity)

Literature: PMID:16931521
